A drug

## Properties
- Formula: C15H11I4NO4
- Exact mass: 768.6873
- Mol weight: 776.87

## Efficacy
- Diagnostic aid, Radioactive agent

Name of this drug: Thyroxine I 125 (USAN)
KEGG drug D06121
Also called: Tetramet (TN)

## Cross-references
- CAS: 24486-40-6
- PubChem: 47207779
- LigandBox: D06121
- J-GLOBAL: J16.713D
